(12Z)-10-hydroxyoctadecenoate + H2O = 10,13-dihydroxyoctadecanoate
Rhea reaction RHEA:76603

Left side:
- (12Z)-10-hydroxyoctadecenoate [(12Z)-10-hydroxyoctadec-12-enoate]: CHEBI:195300; formula C18H33O3, charge -1; SMILES CCCCC/C=C\CC(O)CCCCCCCCC(=O)[O-]
- H2O [water]: CHEBI:15377; formula H2O, charge 0; SMILES O
Right side:
- 10,13-dihydroxyoctadecanoate: CHEBI:195301; formula C18H35O4, charge -1; SMILES CCCCCC(O)CCC(O)CCCCCCCCC(=O)[O-]
Reaction SMILES (left to right): CCCCC/C=C\CC(O)CCCCCCCCC(=O)[O-].[H]O[H]>>CCCCCC(O)CCC(O)CCCCCCCCC(=O)[O-]
Status: approved, chemically balanced.

Enzymes curated in Swiss-Prot (1 proteins, 1 organisms):
- Streptococcus pyogenes serotype M49 (strain NZ131): sph, Oleate hydratase (B5XK69; physiological direction left-to-right; experimental; PMID:20145247)

Literature: PMID:20145247
